HIF-1A and TGFB/SMAD Signaling in uterine fibroids
HIF-1α Signaling in Uterine Fibroids: A Central Integrator of Hypoxic, Hormonal, and Fibrotic Pathways. Sruthi Tatavarthi, et al. Oxygen (Basel). 2026 Jun;6(2). PMC13197049, F3

HIF-1A and TGF-β/SMAD Signaling in uterine fibroids. This schematic illustrates how under hypoxic conditions, stabilization of HIF-1α promotes activation of TGF-β3 signaling and downstream SMAD2/3–SMAD4 transcriptional complexes in uterine fibroid cells. This pathway induces expression of extracellular matrix–related genes (e.g., COL1A1, COL3A1, FN1, CTGF), contributing to excessive matrix deposition and fibrosis. Progressive ECM accumulation impairs oxygen diffusion, reinforcing local hypoxia, and sustaining HIF-1α activation. Created with BioRender

Text mining of the figure suggests these Homo sapiens genes: SMAD3, SMAD2, COL3A1, COL1A1, VCAN, FN1, NOX4
